Potential synergistic mechanism of optimal dose platinum chemotherapy and PD-1 antibodies in cancer prevention
T cell recruitment triggered by optimal dose platinum compounds contributes to the therapeutic efficacy of sequential PD-1 blockade in a mouse model of colon cancer. Deqiang Fu, et al. Am J Cancer Res. 2020;10(2):473-490. PMC7061747, F7

The potential synergistic mechanism of optimal dose platinum chemotherapy and PD-1 antibodies in cancer prevention. Platinum chemotherapeutic agents induced tumor cell apoptosis, and the stressed tumor cells released immunogenic signals (such as CRT and HMGB1). These signals allowed dendritic cells, the essential antigen presenting cells of the innate immune system, to take up portions of the stressed tumor cells and then presented tumor antigen to cognate T cells. Tumor antigen specific T cells with PD-1 expression are activated in lymph nodes and recruited to the tumor site. Unfortunately, in the tumor microenvironment, the PD-L1 molecule, which is expressed on the surface of tumor cells, engages with PD-1 on recruited T lymphocytes and blocks T cell function. Effective blockade of the PD-1/PD-L1 pathway interferes with the immune evasion of tumor cells and allows the immune system to control residual tumor cells.
